Pathophysiological pathways of ischemic stroke: processes induced by molecular interactions
Emerging nanoparticle-based strategies to provide therapeutic benefits for stroke. Javaria Sundus, et al. Neural Regen Res. 2026 May;21(5). PMC12694632, F4

Pathophysiological pathways of ischemic stroke: processes induced by molecular interactions.Before being mediated by nanoparticles, oxidative stress (MDA and ROS), excitotoxicity (NMDA), inflammation, and autophagy (AMPK and LC3-II) are all induced by ischemic stroke. Each pathway represents the molecular processes triggered by ischemic stroke, highlighting the intricate interactions between various components in the pathophysiology of the condition. Created with BioRender.com. AMPK: AMP-activated protein kinase; CREB: cAMP response element-binding protein; LC3-II: microtubule-associated protein 1 light chain 3-II; MDA: malondialdehyde; NMDA: N-methyl-D-aspartate; ROS: reactive oxygen species

Automatic matches of the figure's words to Homo sapiens gene names (unchecked): DYNLL1, MAP1LC3A, PRKAA1, PRKAA2, PRKAB1, PRKAB2, PRKAG1, PRKAG2, PRKAG3, CREB1, CREB3, CREB5, CREB3L1, CREB3L2, CREB3L3, CREB3L4, CREM, ATF1, ATF2
